# glyceraldehyde-3-phosphate dehydrogenase (arsenate-transferring)
KEGG ortholog K25224
Symbol: gapdh
EC: 1.2.1.107

Functional classification
- KEGG Orthology (KO) > Not Included in Pathway or Brite > Unclassified: metabolism > Enzymes with EC numbers
- Enzymes > 1. Oxidoreductases > 1.2  Acting on the aldehyde or oxo group of donors > 1.2.1  With NAD+ or NADP+ as acceptor > 1.2.1.107  glyceraldehyde-3-phosphate dehydrogenase (arsenate-transferring)

Cross-references
- COG: COG0057

References
- Chen J et al. Synergistic interaction of glyceraldehydes-3-phosphate dehydrogenase and ArsJ, a novel organoarsenical efflux permease, confers arsenate resistance. Mol Microbiol 100:945-53 (2016) doi:10.1111/mmi.13371
- Wu S et al. Signature Arsenic Detoxification Pathways in Halomonas sp. Strain GFAJ-1. mBio 9:e00515-18 (2018) doi:10.1128/mBio.00515-18
